Ginsenosides improve reproductive capability of aged female Drosophila through mechanism dependent on ecdysteroid receptor (ECR) and steroid signaling pathway
Ginsenosides improve reproductive capability of aged female Drosophila through mechanism dependent on ecdysteroid receptor (ECR) and steroid signaling pathway. Baoyu Fu, et al. Front Endocrinol (Lausanne). 2022;13:964069. PMC9396376, F7

Overview showing the relationship between activation of nuclear receptor ECR by ginsenosides turns on steroid hormone signaling to improve reproductive capacity in aged female Drosophila.

Automatic matches of the figure's words to Drosophila melanogaster gene names (unchecked): EcR, jhamt, br, Kr-h1
